Category: Stargardt's disease
Organism: Homo sapiens
Source: DisGeNet, disease

Members (5):
1. ABCA4, CNGB3, ELOVL4, PROM1, PRPH2